Cellotriose
KEGG glycan G00318
Also called: Cellosaccharide; (Glc)3

[Properties]
  Mass: 504.4
  Composition: (Glc)3

[Reactions]
  Cellotriose + H2O <=> Cellobiose + D-Glucose (R06105, EC 3.2.1.74)
  Cellotetraose + H2O <=> Cellotriose + D-Glucose (R06106, EC 3.2.1.74)

[Comment]
  Same as: C06219

[Cross-references]
  CCSD
  :
  3479
  3577
  3578
  3630
  3631
  3684
  3685
  3686
  3687
  8401
  8750
  9119
  9764
  9879
  10005
  10006
  10007
  10123
  10277
  10523
  10575
  10896
  10899
  12128
  12450
  12466
  12606
  12607
  13096
  13146
  13208
  13673
  13750
  15990
  16766
  16781
  18351
  18531
  18547
  18598
  19006
  19011
  19098
  20368
  20395
  20790
  21220
  21477
  22385
  23580
  24853
  25380
  26009
  29304
  30476
  40402
  41056
  41157
  41635
  41687
  41711
  41722
  41723
  41724
  41725
  44957
  GlyTouCan:
  G41078PD
  JCGGDB:
  JCGG-STR030207
